Thioredoxin (TXN, UniProt P10599)

Organism: Homo sapiens

Reactions it takes part in
dGDP + Thioredoxin Disulfide  + Water <=> Guanosine diphosphate + Thioredoxin; catalysed by Ribonucleoside-diphosphate reductase 1
dADP + Thioredoxin Disulfide  + Water <=> Adenosine diphosphate + Thioredoxin; catalysed by Ribonucleoside-diphosphate reductase 1